Ortholog: solute carrier family 23 (nucleobase transporter), member 1
KEGG ortholog K14611
Symbol: SLC23A1, SVCT1

[Pathways]
- Vitamin digestion and absorption (map04977)

[Functional classification]
- KEGG Orthology (KO) > Brite Hierarchies > Protein families: signaling and cellular processes > Transporters
- Transporters > Solute carrier family (SLC) > SLC23: Na+-dependent ascorbic acid transporter

[Genes in model organisms]
- Homo sapiens (human): SLC23A1
- Mus musculus (house mouse): Slc23a1
- Drosophila melanogaster (fruit fly): CG6293
- Rattus norvegicus (rat): Slc23a4, Slc23a1
- Danio rerio (zebrafish): slc23a4, slc23a1, si:dkey-106n21.1

[Cross-references]
- GO: 0008520
- TC: 2.A.40.6.1 2.A.40.6.5 2.A.40.6.7

[References]
- Faaland CA et al. Molecular characterization of two novel transporters from human and mouse kidney and from LLC-PK1 cells reveals a novel conserved family that is homologous to bacterial and Aspergillus nucleobase transporters. Biochim Biophys Acta 1442:353-60 (1998) PMID:9804989
